Signalling family: Signaling by Estradiol
Organism: Homo sapiens
Source: CellPhoneDB v5

Ligand -> receptor pairs (+ joins subunits):
1. Estradiol (made or released through HSD17B1) -> NR1I2 (ligand-receptor)
2. Estradiol (made or released through HSD17B1) -> ESR1 (ligand-receptor)
3. Estradiol (made or released through HSD17B1) -> ESR2 (ligand-receptor)
4. Estradiol (made or released through HSD17B1) -> GPER1 (ligand-receptor)

Ligand-side genes: HSD17B1 (17-beta-hydroxysteroid dehydrogenase type 1)
Receptor genes: ESR1 (Estrogen receptor); ESR2 (Estrogen receptor beta); GPER1 (G protein-coupled estrogen receptor 1); NR1I2 (Nuclear receptor subfamily 1 group I member 2)